16-Glucuronide-estriol
KEGG compound C05504
Also called: 16alpha,17beta-Estriol 16-(beta-D-glucuronide)

[Properties]
* Formula: C24H32O9
* Exact mass: 464.2046
* Mol weight: 464.50

[Reactions]
* UDP-glucuronate + Estriol <=> UDP + 16-Glucuronide-estriol (R04683, EC 2.4.1.17)

[Pathways]
* Steroid hormone biosynthesis (map00140)

[Classification]
* Lipids > ST  Sterol lipids > ST02 Steroids > ST0201 C18 steroids (estrogens) and derivatives
* Lipids > ST  Sterol lipids > ST05 Steroid conjugates > ST0501 Glucuronides

[Cross-references]
* CAS: 1852-50-2
* PubChem: 7857
* LIPIDMAPS: LMST05010008
* NIKKAJI: J459.851B
